AhR ligand-activated pathways mediate anticancer activities in breast cancer cells
Aryl hydrocarbon receptor: An emerging player in breast cancer pathogenesis and its potential as a drug target (Review). Cong Chen, et al. Mol Med Rep. 2024 Jan;29(1). PMC10704547, F1

AhR ligand-activated pathways mediate anticancer activities in breast cancer cells. In triple-negative breast cancer cells, the tumor suppressor characteristics exhibited by different types of AhR ligand may be related to the downregulation of CXCR4, the miR-212/132/SOX4 signaling axis, the JAG1/NOTCH1 signaling pathway and the TGF-β signaling pathway. In estrogen receptor-positive breast cancer cells, the tumor-suppressive characteristics of different types of AhR ligand may be associated with the activation of the MAPK/ERK signaling pathway and the inhibition of the PI3K/AKT signaling pathway, FAK and the expression of MMPs. In addition, a number of AhR ligands may disrupt the interaction between CDK4 and AhR to induce cell cycle arrest in breast cancer cells. (a) The signal pathway involved in AhR ligand in TNBC cells, such as MDA-MB-231 cells. (b) The signal pathway involved in AhR ligand in ER-positive breast cancer cells, such as MCF-7 cells. β-NF, β-naphthoflavone; AF, aminoflavone; AhR, aryl hydrocarbon receptor; ARNT, AhR nuclear translocator; CXCR4, C-X-C motif chemokine receptor 4; CYP1A1, cytochrome P450 family 1 subfamily A member 1; CYP1A2, cytochrome P450 family 1 subfamily A member 2; CYP1B1, cytochrome P450 family 1 subfamily B member 1; DIM, 3,3-diindolylmethane; FAK, focal adhesion kinase; FICZ, 6-formylindolo(3,2-b) carbazole; I3C, indole-3-carbinol; ICZ, indole (3,2-b) carbazole; ITE, 2-(1′h-indole-3′-carbonyl)-thiazole-4-carboxylic acid; JAG1, jagged canonical Notch ligand 1; miR, microRNA; TCDD, 2,3,7,8-tetrachlorodibenzo-p-dioxin; XRE, xenobiotic response elements

Text mining of the figure suggests these Homo sapiens genes: CDK4, AHR, ARNT, SOX4, NOTCH1, CYP1A1, CYP1B1, BAX, CYP1A2
